Ribosomal silencing factor RsfS (rsfS, b0637, UniProt P0AAT6)

Organism: Escherichia coli K-12 MG1655
General function: negative regulation of translation
Specific function: Functions as a ribosomal silencing factor. Addition to isolated ribosomal subunits partially inhibits their association, preventing translation. Interacts with ribosomal protein L14 (rplN), blocking formation of intersubunit bridge B8, preventing association of the 30S and 50S ribosomal subunits and the formation of functional ribosomes, thus repressing translation.

Gene Ontology
Function: cytoplasm; mature ribosome assembly; negative regulation of ribosome biogenesis; negative regulation of translation; ribosomal large subunit binding